Lincosamide antibiotic
KEGG drug group DG01578

## Class
  Antibacterial

## Members
  Clindamycin
  D00277  Clindamycin (USAN/INN)  <US>
  D01073  Clindamycin phosphate (JP19/USP)  <JP/US>
  D01990  Clindamycin palmitate hydrochloride (JAN/USP)  <US>
  D02132  Clindamycin hydrochloride (JP19/USP)  <JP/US>
  D10531  Clindamycin phosphate hydrate (JAN)
  Lincomycin
  D00223  Lincomycin (USAN/INN)
  D02346  Lincomycin hydrochloride hydrate (JP19/USP)  <JP/US>
  Pirlimycin
  D08391  Pirlimycin (INN)
  D05501  Pirlimycin hydrochloride (USAN); Pirlimycin hydrochloride hydrate (JAN)
  D05049  Mirincamycin hydrochloride (USAN)

## Comment
  ATC code: J01FF
